Automatic matches of the figure's words to Homo sapiens gene names (unchecked): MAPK8IP1, MAPK9, PTBP2, KLC1, MAPK8, MAP2K7, MAPK10, LRP8, MAPK8IP2

Caption: Structure and function of JIP1 acting within the JNK pathway. (A) The domain architecture of the JIP1 protein. The N-terminal regulatory “tail” is largely disordered, while the C-terminal half of JIP1 contains three folded domains as well as a kinesin light chain (KLC)-binding linear motif. The precise function of the intrinsically disordered N terminus (with its conserved acidic motifs) is unknown, yet it is highly phosphorylated by JNK in a D-motif-dependent manner. Currently, only two target sites (T103 and S421) are known to have a role in JNK-dependent physiological regulation of JIP1. This model was built by combining domain signature searches (PFAM), folding tendency predictors (IUPRED), and conservation analyses (multiple alignments among vertebrate proteins) as well as curated data from the literature. The lower line shows the results of conservation analyses (red, highly conserved sequence; blue, nonconserved sequence), when sequences of vertebrate JIP1 and the closely related JIP2 proteins are aligned with each other. Structural domains and key motifs are preserved in both proteins (including the JNK-binding D-motif), while most regulatory phosphorylation sites differ between JIP1 and JIP2. (B) A model of JIP1 actions on the microtubule-dependent transport processes in neurons. The JIP1/2 dimers (turquoise) are capable of transporting a diverse set of membrane-associated proteins (e.g., β-APP, APoE2-R) as well as certain MAP2Ks (MKK7 [red]) and inactive MAP3Ks (MLK3, DLK [magenta]). These complexes are moved along the microtubule filaments with the help of kinesin 1-kinesin light chain 1 motors (blue). At the end of their journey, the transport complexes are uncoupled by a JNK-dependent phosphorylation of JIP1. Since this step also results in the release of upstream components and activators belonging to the JNK pathway, it leads to a positive feedback loop and helps to maintain subcellular compartments with high local JNK activity. The JIP1/2 proteins uncoupled from their cargo are also transported in a reverse direction (likely through a dynein-driven process), although the structural details of the latter complex are poorly known.
Paper: JNK Signaling: Regulation and Functions Based on Complex Protein-Protein Partnerships. András Zeke, et al. Microbiol Mol Biol Rev. 2016 Sep;80(3):793-835. PMC4981676, F2
Pathway figure: Structure and function of JIP1 acting within the JNK pathway
